Ttc39aos1 PMID:27315481
Organism: Mus musculus
Type: Gene Ontology causal activity model

Steps, upstream to downstream:
1. activity of Ttc39aos1 [PMID 27315481]
   is causally upstream of or within, negative effect (-) inflammatory response [PMID 27315481]

2. activity of Ttc39aos1 [PMID 27315481]
   is causally upstream of or within step 3 (gene expression) [PMID 27315481]

3. gene expression
   expression of immune response genes

4. activity of Ttc39aos1 [PMID 27315481]
   is causally upstream of or within nucleosome organization [PMID 27315481]

5. activity of Ttc39aos1 [PMID 27315481]
   is causally upstream of or within, negative effect (-) transcription by RNA polymerase II [PMID 27315481]

6. ribonucleoprotein complex binding, enabled by Ttc39aos1 [PMID 27315481]
   input: Hnrnpll [PMID 27315481]

7. activity of Ttc39aos1 [PMID 27315481]
   is causally upstream of or within response to bacterium [PMID 27315481]

8. activity of Ttc39aos1 [PMID 27315481]
   is causally upstream of or within response to lipopolysaccharide [PMID 27315481]

9. chromatin binding, enabled by Ttc39aos1 [PMID 27315481]

10. transcription cis-regulatory region binding, enabled by Ttc39aos1 [PMID 27315481]

11. RNA binding, enabled by Hnrnpl [PMID 27315481]

Gene products: Hnrnpl, Hnrnpll, Ttc39aos1